testosterone + reduced [NADPH--hemoprotein reductase] + O2 = 2alpha,17beta-dihydroxyandrost-4-en-3-one + oxidized [NADPH--hemoprotein reductase] + H2O + H(+)
Rhea reaction RHEA:65276

Left side:
- testosterone: CHEBI:17347; formula C19H28O2, charge 0; SMILES C[C@]12CC[C@H]3[C@@H](CCC4=CC(=O)CC[C@@]43C)[C@@H]1CC[C@@H]2O
- reduced [NADPH--hemoprotein reductase]: GENERIC:11964; reactive part FMNH2 (CHEBI:57618)
- O2 [dioxygen]: CHEBI:15379; formula O2, charge 0; SMILES O=O
Right side:
- 2alpha,17beta-dihydroxyandrost-4-en-3-one [2α-hydroxytestosterone]: CHEBI:83025; formula C19H28O3, charge 0; SMILES C[C@]12CC[C@H]3[C@@H](CCC4=CC(=O)[C@H](O)C[C@@]43C)[C@@H]1CC[C@@H]2O
- oxidized [NADPH--hemoprotein reductase]: GENERIC:11965; reactive part FMN (CHEBI:58210)
- H2O [water]: CHEBI:15377; formula H2O, charge 0; SMILES O
- H(+) [hydron]: CHEBI:15378; formula H, charge 1; SMILES [H+]
Reaction SMILES (left to right): [H][C@@]12CCC3=CC(=O)CC[C@]3(C)[C@@]1([H])CC[C@]1(C)[C@@H](O)CC[C@@]21[H].CC1=C(C)C=C2C(=C1)NC1=C(NC(=O)NC1=O)N2C[C@H](O)[C@H](O)[C@H](O)COP(=O)([O-])[O-].O=O>>[H][C@@]12CCC3=CC(=O)[C@H](O)C[C@]3(C)[C@@]1([H])CC[C@]1(C)[C@@H](O)CC[C@@]21[H].CC1=C(C)C=C2C(=C1)/N=C1/C(=O)[N-]C(=O)N=C1N2C[C@H](O)[C@H](O)[C@H](O)COP(=O)([O-])[O-].[H]O[H].[H+]
Status: approved, chemically balanced.

Enzymes curated in Swiss-Prot (1 proteins, 1 organisms):
- Rattus norvegicus (Rat): Cyp2c11, Cytochrome P450 2C11 (P08683; physiological direction left-to-right; experimental; PMID:2434473)

Literature: PMID:2434473
